Left side:
- prop-2-ynal: CHEBI:27976; formula C3H2O, charge 0; SMILES C#CC=O
- pyrroloquinoline quinol [pyrroloquinoline quinol(4−)]: CHEBI:77660; formula C14H4N2O8, charge -4; SMILES O=C([O-])c1cc(C(=O)[O-])c2c(n1)c([O-])c(O)c1cc(C(=O)[O-])[nH]c12
- H(+) [hydron]: CHEBI:15378; formula H, charge 1; SMILES [H+]
Right side:
- prop-2-yn-1-ol: CHEBI:28905; formula C3H4O, charge 0; SMILES C#CCO
- pyrroloquinoline quinone [pyrroloquinoline quinone(3−)]: CHEBI:58442; formula C14H3N2O8, charge -3; SMILES O=C([O-])c1cc(C(=O)[O-])c2c(n1)C(=O)C(=O)c1cc(C(=O)[O-])[nH]c1-2
Reaction SMILES (left to right): C#CC=O.O=C([O-])C1=CC2=C(N1)C1=C(N=C(C(=O)[O-])C=C1C(=O)[O-])/C([O-])=C\2O.[H+]>>C#CCO.O=C([O-])C1=CC2=C(N1)C1=C(\N=C(C(=O)[O-])\C=C/1C(=O)[O-])C(=O)C2=O
Status: approved, chemically balanced.

These participants make up RHEA:31247: prop-2-ynal + pyrroloquinoline quinol + H(+) = prop-2-yn-1-ol + pyrroloquinoline quinone
Cross-references: KEGG R05062
